iraM
Escherichia coli K-12 MG1655, RegulonDB 14.5

Location: 1211680-1212003, reverse strand
Promoter sequences: the transcription start is the capital letter

Genes in order:
1. iraM (b1160): anti-adaptor protein IraM

Transcription units:
- iraM, from promoter iraMp1, start -87 from iraM, sequence agattccttgctttaaattttattttatataagccatcattttaattaatttatttttttGaggggggggtaatatactca; activated by ArcA-phosphorylated, FNR, PhoP-phosphorylated. Weak evidence, PMID 19838305.
- iraM, from promoter iraMp2 (sigma70), start -120 from iraM, sequence ttcacaaaatctcattttgtttaacatccattgagattccttgctttaaattttattttaTataagccatcattttaatta; activated by PhoP-phosphorylated. Strong evidence, PMID 21193607.
